Caption: Spinosad biosynthetic pathway. SpnP is proposed to forosaminylate intermediates 7 and 8 at 17-OH.
Paper: Structural Studies of the Spinosyn Forosaminyltransferase, SpnP. Eta A. Isiorho, et al. Biochemistry. 2014 Jul 8;53(26):4292-4301. PMC4095934, F1
Pathway figure: Spinosad biosynthetic pathway
